NCOA6: innate immunity interactions
Curated in InnateDB. Organism: Homo sapiens.

- NCOA6 interacts with ATF2 (physical association). anti bait coimmunoprecipitation, monocyte, histiocytic lymphoma cell, PMID 14734562; affinity chromatography technology, PMID 14734562
- NCOA6 interacts with CEBPA (physical association). anti bait coimmunoprecipitation, myeloblast, promyelocytic leukemia cell line, PMID 11302752; affinity chromatography technology, PMID 11302752
- NCOA6 interacts with CSF3R (physical association). chromatin immunoprecipitation assay, monocyte, histiocytic lymphoma cell, PMID 14734562